Receptor: Casp4
Organism: Mus musculus
Protein name: Caspase-4

Ligands in cell-cell communication lists:
IL37: listed by Ding 2016
Il18 (Interleukin-18): listed by Ding 2016